formate to dimethyl sulfoxide electron transfer

Source: MetaCyc pathway diagram

Processes:
1. MQH2 [plasma membrane] + dimethyl sulfoxide [outer membrane-bounded periplasmic space] => dimethyl sulfide [outer membrane-bounded periplasmic space] + H2O [outer membrane-bounded periplasmic space] + MQ [plasma membrane]
2. 2 H+ + formate [outer membrane-bounded periplasmic space] + MQ [plasma membrane] => H+ [outer membrane-bounded periplasmic space] + MQH2 [plasma membrane] + CO2 [outer membrane-bounded periplasmic space]
   catalysed by: FDH-O (FdoG, FdoI, FdoH); Fdh-N (FdnG, FdnH, FdnI) (needs or is activated by a [4Fe-4S] iron-sulfur cluster [plasma membrane], ferroheme b [plasma membrane], bis(guanylyl molybdopterin cofactor) [plasma membrane]) (inhibited by p-hydroxymercuribenzoate [plasma membrane], iodoacetamide [plasma membrane], O2 [plasma membrane], hydrogen cyanide [plasma membrane], azide [plasma membrane])

Identifier: PWY0-1356
